Receptor: IL6R / IL6RST
Organism: Homo sapiens

Ligands in cell-cell communication lists:
- interleukin 6 (IL6): listed by Kirouac 2010